Relations of Homo sapiens dCTP(4-) in HumanCyc, through Pathway Commons
The pairs below are inferred automatically from reactions and complexes. Any citations are for those, not for the pair itself.

dCTP(4-) is used to produce 2'-deoxycytosine 5'-monophosphate(2-).